Difference in expression of the calcium signaling pathway between rat neurons and OPCs grown in vitro
Cross-species Transcriptomic Comparison of In Vitro and In Vivo Mammalian Neural Cells. Peter R. LoVerso, et al. Bioinform Biol Insights. 2015;9:153-164. PMC4662426, F5

Difference in expression of the calcium signaling pathway between rat neurons and OPCs grown in vitro. Red indicates genes more expressed in neurons, while blue indicates genes more expressed in OPCs.

Possible Homo sapiens genes, matched automatically to the figure's text: MCU, PLN, LCK, CAV1, CAV2, CAV3, BCR, CD38
